Biosynthesis of 10-Oxodepressin in Oryza sativa Japonica Group

Organism: Oryza sativa Japonica Group (NCBI taxon 39947)
Biosynthetic class: terpene
Locus: AP014963.1, positions 6494480-6634480. Evidence linking the locus to the compound: Enzymatic assays
Annotation: completeness unknown, quality questionable.

Compounds
- 10-Oxodepressin: also called 5,10-diketo-casbene; C20H28O2, 300.2089 Da; class Diterpenoid; SMILES C/C/1=C\C(=O)C/C(=C/CC(=O)/C(=C/[C@@H]2[C@@H](C2(C)C)CC1)/C)/C; structure evidence: NMR [doi:10.1038/s41477-020-00838-1]; database ids lotus:Q105314769, pubchem:46186115

Genes, in cluster order
- Os07g0217600 (OSNPB_070217600, BAT00632.1). predicted role: biosynthetic, additional; domains p450
- Os07g0217800 (OSNPB_070217800, BAT00633.1)
- Os07g0217850 (OSNPB_070217850, BAT00634.1)
- Os07g0218200 (OSNPB_070218200, BAT00635.1). predicted role: biosynthetic; domains Terpene_synth, Terpene_synth_C
- Os07g0218600 (OSNPB_070218600, BAT00636.1)
- Os07g0218700 (OSNPB_070218700, BAT00637.1). predicted role: biosynthetic, additional; domains p450
- Os07g0218766 (OSNPB_070218766, BAT00638.1)
- Os07g0218832 (OSNPB_070218832, BAT00639.1)
- Os07g0218900 (OSNPB_070218900, BAT00640.1). predicted role: biosynthetic, additional; domains p450
- Os07g0219200 (OSNPB_070219200, BAT00641.1)
- Os07g0219250 (OSNPB_070219250, BAT00642.1)
- Os07g0219300 (OSNPB_070219300, BAT00643.1)
- Os07g0219400 (OSNPB_070219400, BAT00644.1)
- Os07g0219600 (OSNPB_070219600, BAT00645.1)
- Os07g0219800 (OSNPB_070219800, BAT00646.1)
- Os07g0220000 (OSNPB_070220000, BAT00647.1)

References: PMID 33328597, doi:10.1038/s41477-020-00816-7, doi:10.1111/nph.17406, doi:10.1038/s41477-020-00838-1